Pathway figure: Monitoring NAD(H) and NADP(H) dynamics during organismal development with genetically encoded fluorescent biosensors
Paper: Monitoring NAD(H) and NADP(H) dynamics during organismal development with genetically encoded fluorescent biosensors. Ting Li, et al. Cell Regen. 2022 Dec;11:5. PMC8807777, F1
Automatic matches of the figure's words to Homo sapiens gene names (unchecked): DECR1, WDTC1, PAEP, PREP, PTPN22, ATP8A2, NNT

Caption: NAD(H) and NADP(H) play a vital role in cellular metabolism. NAD(P)(H) are key coenzymes for cellular metabolism. Cytosolic NADH is produced during glycolysis, which is either consumed during conversion of pyruvate into lactate or transported into mitochondria by reducing equivalent shuttle pathways. Mitochondrial NADH is generated by oxidation of pyruvate and fatty acids and in the tricarboxylic acid cycle (TCA), and it is oxidized back into NAD+ by the electron transfer chain (ETC). Glycolysis and mitochondrial respiration supply energy production. NADPH is mainly produced by the pentose phosphate pathway and other metabolic enzymes whose isoforms exist in both the cytosol and mitochondria, and it is consumed for the synthesis of biomass and antioxidant defense responses. The NAD(H) and NADP(H) pools connect through NAD+ kinase (NADK) and nicotinamide nucleotide transhydrogenase (NNT). Abbreviations: glucose-6-P, glucose-6-phosphate; G-3-P, glyceraldehyde-3-phosphate; PEP, phosphoenolpyruvate; ribose-5-P, ribose 5-phosphate
